A drug group

Class
- Gastrointestinal agent
- DG01975  Agents for peptic ulcer
- DG01646  Proton pump inhibitor (PPI)
- Metabolizing enzyme substrate
- DG01639  CYP2C19 substrate
- DG01633  CYP3A/CYP3A4 substrate
- DG02913  CYP3A4 substrate

Name of this drug group: Rabeprazole
KEGG drug group DG00022

Members
- D08463  Rabeprazole (INN)
- D00724  Rabeprazole sodium (JP19/USP)  <JP/US>

Comment
- ATC code: A02BC04
